A lipid-related gene of Arabidopsis thaliana (LIPID MAPS Proteome Database).

Subcellular Location: Membrane {ECO:0000305}; Multi-pass membrane protein {ECO:0000305}.
KEGG pathways: Glycosylphosphatidylinositol(GPI)-anchor biosynthesis; Metabolic pathways
Reactome pathways: Synthesis of glycosylphosphatidylinositol (GPI)
GO function: transferase activity, transferring acyl groups (IEA)
GO process: GPI anchor biosynthetic process (IEA)
GO component: endoplasmic reticulum membrane (IEA); integral component of membrane (IEA)
Domains: GWT1

The entry described above is AT4G17910, hypothetical protein (Arabidopsis thaliana).